MNXR184673: reaction in the MetaNetX namespace

Reaction: Strictosamide + O2 = strictosamide ketolactam
Mass and charge balanced.

The same reaction in each source database:
- MetaCyc RXN-19633: strictosamide + dioxygen => strictosamide ketolactam
- ModelSEED rxn42559: O2 + Strictosamide = strictosamide ketolactam
